Pathway figure: Failure of major homeostatic mechanisms contributes to senescence onset
Paper: Molecular Mechanisms Contributing to Mesenchymal Stromal Cell Aging. Simona Neri, et al. Biomolecules. 2020 Feb;10(2):340. PMC7072652, F2
Text mining of the figure suggests these Homo sapiens genes: MTOR, SIRT1, APP, MDM2
Text mining of the figure suggests these Mus musculus genes: Mtor, Sirt1, App, ap, Mdm2

Caption: Failure of major homeostatic mechanisms contributes to senescence onset. Failure of major homeostatic mechanisms (autophagy, proteostasis and DNA damage repair networks and mitochondrial respiratory metabolism) in MSC is caused by aging or conditions that accelerate tissue aging, such as the obesity-associated systemic low-grade inflammation that impact on mitochondrial function. (A) Homeostasis is tightly controlled by the balance between the insulin/IGF_mTOR signaling and Sirt1. In conditions of homeostasis normal mitochondrial function, biogenesis and autophagy (mitophagy) guarantee that ROS level is kept to the minimum required for intracellular signaling. Both genomic and mitochondrial DNA are preserved from oxidative damage. Proteostasis is guaranteed by the correct functioning of the unfolded protein response (UPR) and clearance via autophagy or the ubiquitin-proteasome system. (B) Deranged metabolic factors together with aging contribute to mitochondrial dysfunction, accumulation of ROS (reactive oxygen species) and RNS (reactive nitrogen species) that increase the level of protein misfolding and aggregation, and impact on the integrity of both mitochondrial and genomic DNA. Accumulation of DNA damage cannot be efficiently corrected because mitochondrial dysfunction leads to failure of the energy supply required by the DNA damage response. Persistent DNA damage is responsible for chronic NF-κB activation and inflammation, leading to the “metabolic syndrome.” A positive feedback loop between metabolic syndrome and inflammation is even worsened by excessive ROS and RNS produced by the dysfunctional mitochondria. Persistent DNA damage is then responsible for p53 activation, with functional consequences for the cells that include cell cycle arrest, senescence, or apoptosis, according to an increasing degree. The “senescence pathway” depicted may be targeted for therapeutic intervention: the figure reports the major senotherapeutic classes acting at different functional levels as detailed in the text, although some molecules exert pleiotropic activities.
